# Vascular smooth muscle contraction
KEGG reference pathway map04270
Class: Organismal Systems > Circulatory system

The vascular smooth muscle cell (VSMC) is a highly specialized cell whose principal function is contraction. On contraction, VSMCs shorten, thereby decreasing the diameter of a blood vessel to regulate the blood flow and pressure. The principal mechanisms that regulate the contractile state of VSMCs are changes in cytosolic Ca2+ concentration ([Ca2+]c). In response to vasoconstrictor stimuli, Ca2+ is mobilized from intracellular stores and/or the extracellular space to increase [Ca2+]c in VSMCs. The increase in [Ca2+]c, in turn, activates the Ca2+-CaM-MLCK pathway and stimulates MLC20 phosphorylation, leading to myosin-actin interactions and, hence, the development of contractile force. The sensitivity of contractile myofilaments or MLC20 phosphorylation to Ca2+ can be secondarily modulated by other signaling pathways. During receptor stimulation, the contractile force is greatly enhanced by the inhibition of myosin phosphatase. Rho/Rho kinase, PKC, and arachidonic acid have been proposed to play a pivotal role in this enhancement. The signaling events that mediate relaxation include the removal of a contractile agonist (passive relaxation) and activation of cyclic nucleotide-dependent signaling pathways in the continued presence of a contractile agonist (active relaxation). Active relaxation occurs through the inhibition of both Ca2+ mobilization and myofilament Ca2+ sensitivity in VSMCs.

Interactions and regulation
- Calcium cation activates CALM.
- CALM activates MYLK.
- MYLK activates MYL6/MYL9 by phosphorylation.
- AGT activates AGTR1.
- AGTR1 activates GNAQ/GNA11 and GNA12/GNA13.
- GNAQ/GNA11 activates PLA2G/PLA2G4/PLA2G6 and PLCB.
- PLA2G/PLA2G4/PLA2G6 activates Arachidonate.
- PLCB activates D-myo-Inositol 1,4,5-trisphosphate and Diacylglycerol.
- D-myo-Inositol 1,4,5-trisphosphate activates ITPR1/ITPR2/ITPR3.
- Diacylglycerol activates PRKCA group (PRKCA, PRKCB, PRKCG, PRKCD, PRKCE, PRKCH, PRKCQ).
- PRKCA group activates ARAF/BRAF/RAF1.
- ARAF/BRAF/RAF1 activates MAP2K1/MAP2K2 by phosphorylation.
- MAP2K1/MAP2K2 activates ERK by phosphorylation.
- ERK activates CALD1 by phosphorylation.
- GNA12/GNA13 activates AVPR1A/AVPR1B and ARHGEF12/ARHGEF1/ARHGEF11.
- AVPR1A/AVPR1B activates GNAQ/GNA11.
- ARHGEF12/ARHGEF1/ARHGEF11 activates RHOA.
- RHOA activates ROCK1/ROCK2.
- ROCK1/ROCK2 inhibits PPP1C group (PPP1C, PPP1R12A, PPP1R12B, PPP1R12C).
- PPP1C group inhibits MYL6/MYL9 by dephosphorylation.
- L-Noradrenaline activates ADRA1A/ADRA1B/ADRA1D.
- ADRA1A/ADRA1B/ADRA1D activates GNAQ/GNA11 and GNA12/GNA13.
- 20-HETE inhibits KCNMA1 group (KCNMA1, KCNMA3, KCNMB1, KCNMB2, KCNMB3, KCNMB4).
- The complex of MYL6/MYL9 + MYH9s binds ACTA2/ACTG2.
- EDN1/EDN2/EDN3 activates EDNRA.
- EDNRA activates GNAQ/GNA11 and GNA12/GNA13.
- AVP activates AVPR1A/AVPR1B.
- Adenosine activates ADORA2A/ADORA2B.
- ADORA2A/ADORA2B activates GNAS.
- GNAS activates ADCY1 group (ADCY1, ADCY2, ADCY3, ADCY4, ADCY5, ADCY6, ADCY7, ADCY8, ADCY9).
- ADCY1 group activates 3',5'-Cyclic AMP.
- 3',5'-Cyclic AMP activates PKA.
- PKA activates KCNMA1 group.
- PKA inhibits MYLK and ITPR1/ITPR2/ITPR3.
- PPP1R14A inhibits PPP1C group.
- CALC activates CALCRL group (CALCRL, RAMP1, RAMP2, RAMP3).
- CALCRL group activates GNAS.
- ADM/ADM2 activates CALCRL group.
- Prostaglandin I2 activates PTGIR.
- PTGIR activates GNAS.
- 14,15-EET/11,12-EET/8,9-EET activates KCNMA1 group.
- The complex of MYH9s + MYL6/MYL9 dissociates from ACTA2/ACTG2.
- NPPA activates NPR1.
- NPR1 activates 3',5'-Cyclic GMP.
- 3',5'-Cyclic GMP activates PRKG1.
- PRKG1 activates KCNMA1 group and PPP1C group.
- PRKG1 activates MRVI1 by phosphorylation.
- MRVI1 inhibits ITPR1/ITPR2/ITPR3.
- NPPB activates NPR1.
- NPPC activates NPR2.
- Nitric oxide activates GUCY1A/GUCY1B.
- GUCY1A/GUCY1B activates 3',5'-Cyclic GMP.

Orthologs on the map
- myosin-light-chain kinase (MYLK, K00907) [EC 2.7.11.18]: human MYLK4, MYLK, MYLK2, MYLK3
- secretory phospholipase A2 (PLA2G, SPLA2, K01047) [EC 3.1.1.4]: human PLA2G10BP, PLA2G2D, PLA2G2E, PLA2G2C, PLA2G3, PLA2G1B, PLA2G2A, PLA2G5, PLA2G2F, PLA2G12A, PLA2G10, PLA2G12B
- calmodulin (CALM, K02183): human CALML6, CALML5, CALM1, CALM2, CALM3, CALML3, CALML4; budding yeast CMD1
- classical protein kinase C alpha type (PRKCA, K02677) [EC 2.7.11.13]: human PRKCA, PRKCB, PRKCG; budding yeast PKC1
- adrenergic receptor alpha-1A (ADRA1A, K04135): human ADRA1A
- adrenergic receptor alpha-1B (ADRA1B, K04136): human ADRA1B
- adrenergic receptor alpha-1D (ADRA1D, K04137): human ADRA1D
- angiotensin II receptor type 1 (AGTR1, K04166): human AGTR1
- endothelin receptor type A (EDNRA, K04197): human EDNRA
- arginine vasopressin receptor 1A (AVPR1A, K04226): human AVPR1A
- arginine vasopressin receptor 1B (AVPR1B, K04227): human AVPR1B
- prostacyclin receptor (PTGIR, K04263): human PTGIR
- adenosine receptor A2a (ADORA2A, ADOR, K04266): human ADORA2A
- adenosine receptor A2b (ADORA2B, K04267): human ADORA2B
- protein kinase A (PKA, K04345) [EC 2.7.11.11]: human PRKACA, PRKACB, PRKACG, PRKX; budding yeast TPK1, TPK3, TPK2
- guanine nucleotide-binding protein subunit alpha-12 (GNA12, K04346): human GNA12
- B-Raf proto-oncogene serine/threonine-protein kinase (BRAF, K04365) [EC 2.7.11.1]: human BRAF
- RAF proto-oncogene serine/threonine-protein kinase (RAF1, K04366) [EC 2.7.11.1]: human RAF1
- mitogen-activated protein kinase kinase 1 (MAP2K1, MEK1, K04368) [EC 2.7.12.2]: human MAP2K1
- mitogen-activated protein kinase kinase 2 (MAP2K2, MEK2, K04369) [EC 2.7.12.2]: human MAP2K2
- mitogen-activated protein kinase 1/3 (ERK, MAPK1_3, K04371) [EC 2.7.11.24]: human MAPK1, MAPK3; budding yeast FUS3, KSS1
- Ras homolog gene family, member A (RHOA, K04513): human RHOA; budding yeast RHO1
- Rho-associated protein kinase 1 (ROCK1, K04514) [EC 2.7.11.39]: human ROCK1, ROCK2
- calcitonin receptor-like (CALCRL, K04577): human CALCRL
- guanine nucleotide-binding protein G(s) subunit alpha (GNAS, K04632): human GNAS
- guanine nucleotide-binding protein G(q) subunit alpha (GNAQ, K04634): human GNAQ
- guanine nucleotide-binding protein subunit alpha-11 (GNA11, K04635): human GNA11
- guanine nucleotide-binding protein subunit alpha-13 (GNA13, K04639): human GNA13
- voltage-dependent calcium channel L type alpha-1C (CACNA1C, CAV1.2, K04850): human CACNA1C
- voltage-dependent calcium channel L type alpha-1D (CACNA1D, CAV1.3, K04851): human CACNA1D
- voltage-dependent calcium channel L type alpha-1F (CACNA1F, CAV1.4, K04853): human CACNA1F
- voltage-dependent calcium channel L type alpha-1S (CACNA1S, CAV1.1, K04857): human CACNA1S
- potassium large conductance calcium-activated channel subfamily M alpha member 1 (KCNMA1, KCA1.1, K04936): human KCNMA1
- potassium large conductance calcium-activated channel subfamily M beta member 1 (KCNMB1, K04937): human KCNMB1
- potassium large conductance calcium-activated channel subfamily M beta member 2 (KCNMB2, K04938): human KCNMB2
- potassium large conductance calcium-activated channel subfamily M beta member 3 (KCNMB3, K04939): human KCNMB3
- potassium large conductance calcium-activated channel subfamily M beta member 4 (KCNMB4, K04941): human KCNMB4
- inositol 1,4,5-triphosphate receptor type 1 (ITPR1, K04958): human ITPR1
- inositol 1,4,5-triphosphate receptor type 2 (ITPR2, K04959): human ITPR2
- inositol 1,4,5-triphosphate receptor type 3 (ITPR3, K04960): human ITPR3
- endothelin-3 (EDN3, K05227): human EDN3
- arginine vasopressin (AVP, K05242): human AVP
- potassium large conductance calcium-activated channel subfamily M alpha member 3 (KCNMA3, KCNU1, K05274): human KCNU1
- phosphatidylinositol phospholipase C, beta (PLCB, K05858) [EC 3.1.4.11]: human PLCB1, PLCB2, PLCB3, PLCB4
- novel protein kinase C delta type (PRKCD, K06068) [EC 2.7.11.13]: human PRKCD, PRKCE, PRKCH, PRKCQ
- serine/threonine-protein phosphatase PP1 catalytic subunit (PPP1C, K06269) [EC 3.1.3.16]: human PPP1CA, PPP1CB, PPP1CC; budding yeast PPZ2, GLC7, PPZ1, PPQ1
- protein phosphatase 1 regulatory subunit 12A (PPP1R12A, MYPT1, K06270): human PPP1R12A
- cGMP-dependent protein kinase 1 (PRKG1, K07376) [EC 2.7.11.12]: human PRKG1, PRKG2
- long-chain fatty acid omega-monooxygenase (CYP4A, K07425) [EC 1.14.14.80]: human CYP4A11, CYP4A22
- Rho guanine nucleotide exchange factor 12 (ARHGEF12, LARG, K07532): human ARHGEF12
- adenylate cyclase 1 (ADCY1, K08041) [EC 4.6.1.1]: human ADCY1
- adenylate cyclase 2 (ADCY2, K08042) [EC 4.6.1.1]: human ADCY2
- adenylate cyclase 3 (ADCY3, K08043) [EC 4.6.1.1]: human ADCY3
- adenylate cyclase 4 (ADCY4, K08044) [EC 4.6.1.1]: human ADCY4
- adenylate cyclase 5 (ADCY5, K08045) [EC 4.6.1.1]: human ADCY5
- adenylate cyclase 6 (ADCY6, K08046) [EC 4.6.1.1]: human ADCY6
- adenylate cyclase 7 (ADCY7, K08047) [EC 4.6.1.1]: human ADCY7
- adenylate cyclase 8 (ADCY8, K08048) [EC 4.6.1.1]: human ADCY8
- adenylate cyclase 9 (ADCY9, K08049) [EC 4.6.1.1]: human ADCY9
- receptor activity modifying protein 1 (RAMP1, K08447): human RAMP1
- receptor activity modifying protein 2 (RAMP2, K08448): human RAMP2
- receptor activity modifying protein 3 (RAMP3, K08449): human RAMP3
- A-Raf proto-oncogene serine/threonine-protein kinase (ARAF, ARAF1, K08845) [EC 2.7.11.1]: human ARAF
- angiotensinogen (AGT, SERPINA8, K09821): human AGT
- myosin heavy chain 9/10/11/14 (MYH9s, K10352): human MYH15, MYH1, MYH2, MYH3, MYH4, MYH6, MYH7, MYH8, MYH9, MYH10, MYH11, MYH7B, MYH14, MYH13; budding yeast MYO1
- actin, aortic smooth muscle (ACTA2, K12313): human ACTA2
- actin, gamma-enteric smooth muscle (ACTG2, K12315): human ACTG2
- guanylate cyclase soluble subunit alpha (GUCY1A, K12318) [EC 4.6.1.2]: human GUCY1A2, GUCY1A1
- guanylate cyclase soluble subunit beta (GUCY1B, K12319) [EC 4.6.1.2]: human GUCY1B1
- atrial natriuretic peptide receptor 1 (NPR1, ANPRA, K12323) [EC 4.6.1.2]: human NPR1
- atrial natriuretic peptide receptor 2 (NPR2, ANPRB, K12324) [EC 4.6.1.2]: human NPR2
- caldesmon (CALD1, K12327): human CALD1
- protein phosphatase 1 regulatory subunit 14A (PPP1R14A, CPI17, K12328): human PPP1R14A
- protein phosphatase 1 regulatory subunit 12B (PPP1R12B, MYPT2, K12329): human PPP1R12B
- Rho guanine nucleotide exchange factor 1 (ARHGEF1, K12330): human ARHGEF1
- Rho guanine nucleotide exchange factor 11 (ARHGEF11, K12331): human ARHGEF11
- calcitonin (CALC, K12332): human CALCA, CALCB
- adrenomedullin (ADM, K12333): human ADM
- natriuretic peptide A (NPPA, K12334): human NPPA
- natriuretic peptide B (NPPB, K12335): human NPPB
- natriuretic peptide C (NPPC, K12336): human NPPC
- inositol 1,4,5-triphosphate receptor-associated 1 (MRVI1, IRAG1, K12337): human IRAG1
- myosin light chain 6 (MYL6, K12751): human MYL6B, MYL6
- myosin regulatory light chain 9 (MYL9, K12755): human MYL9
- cytosolic phospholipase A2 (PLA2G4, CPLA2, K16342) [EC 3.1.1.4]: human PLA2G4B, PLA2G4E, PLA2G4F, PLA2G4D, PLA2G4A, PLA2G4C, JMJD7-PLA2G4B
- calcium-independent phospholipase A2 (PLA2G6, IPLA2, K16343) [EC 3.1.1.4]: human PLA2G6
- endothelin-1 (EDN1, K16366): human EDN1
- endothelin-2 (EDN2, K16367): human EDN2
- Rho-associated protein kinase 2 (ROCK2, K17388) [EC 2.7.11.39]: human ROCK2
- protein phosphatase 1 regulatory subunit 12C (PPP1R12C, MBS85, K17457): human PPP1R12C
- novel protein kinase C epsilon type (PRKCE, K18050) [EC 2.7.11.13]: human PRKCE
- novel protein kinase C eta type (PRKCH, K18051) [EC 2.7.11.13]: human PRKCH
- novel protein kinase C theta type (PRKCQ, K18052) [EC 2.7.11.13]: human PRKCQ
- classical protein kinase C beta type (PRKCB, K19662) [EC 2.7.11.13]: human PRKCB
- classical protein kinase C gamma type (PRKCG, K19663) [EC 2.7.11.13]: human PRKCG
- adrenomedullin-2 (ADM2, K25343): human ADM2

Compounds
- Calcium cation (C00076)
- Diacylglycerol (C00165)
- Adenosine (C00212)
- Arachidonate (C00219)
- Potassium cation (C00238)
- Nitric oxide (C00533)
- L-Noradrenaline (C00547)
- 3',5'-Cyclic AMP (C00575)
- 3',5'-Cyclic GMP (C00942)
- D-myo-Inositol 1,4,5-trisphosphate (C01245)
- Prostaglandin I2 (C01312)
- 20-HETE (C14748)
- 5,6-EET (C14768)
- 8,9-EET (C14769)
- 11,12-EET (C14770)
- 14,15-EET (C14771)

Related pathways
- Arachidonic acid metabolism (map00590)
- Calcium signaling pathway (map04020)

Cross-references
- GO: 0014829

References
- Akata T. Cellular and molecular mechanisms regulating vascular tone. Part 2: regulatory mechanisms modulating Ca2+ mobilization and/or myofilament Ca2+ sensitivity in vascular smooth muscle cells. J Anesth 21:232-42 (2007) doi:10.1007/s00540-006-0488-4
- Ogut O and Brozovich FV. Regulation of force in vascular smooth muscle. J Mol Cell Cardiol 35:347-55 (2003) doi:10.1016/S0022-2828(03)00045-2
- Hilgers RH and Webb RC. Molecular aspects of arterial smooth muscle contraction: focus on Rho. Exp Biol Med (Maywood) 230:829-35 (2005) doi:10.1177/153537020523001107
- Schlossmann J et al. Signaling through NO and cGMP-dependent protein kinases. Ann Med 35:21-7 (2003) doi:10.1080/07853890310004093
- Mehta PK and Griendling KK. Angiotensin II cell signaling: physiological and pathological effects in the cardiovascular system. Am J Physiol Cell Physiol 292:C82-97 (2007) doi:10.1152/ajpcell.00287.2006
- Kim HR et al. Smooth muscle signalling pathways in health and disease. J Cell Mol Med 12:2165-80 (2008) doi:10.1111/j.1582-4934.2008.00552.x
- Fukata Y et al. Rho-Rho-kinase pathway in smooth muscle contraction and cytoskeletal reorganization of non-muscle cells. Trends Pharmacol Sci 22:32-9 (2001) doi:10.1016/S0165-6147(00)01596-0
- Dimopoulos GJ et al. Ca2+-dependent rapid Ca2+ sensitization of contraction in arterial smooth muscle. Circ Res 100:121-9 (2007) doi:10.1161/01.RES.0000253902.90489.df
- Hynynen MM and Khalil RA. The vascular endothelin system in hypertension--recent patents and discoveries. Recent Pat Cardiovasc Drug Discov 1:95-108 (2006) doi:10.2174/157489006775244263
- Brain SD and Grant AD. Vascular actions of calcitonin gene-related peptide and adrenomedullin. Physiol Rev 84:903-34 (2004) doi:10.1152/physrev.00037.2003
- Roman RJ. P-450 metabolites of arachidonic acid in the control of cardiovascular function. Physiol Rev 82:131-85 (2002) doi:10.1152/physrev.00021.2001
- Surks HK. cGMP-dependent protein kinase I and smooth muscle relaxation: a tale of two isoforms. Circ Res 101:1078-80 (2007) doi:10.1161/CIRCRESAHA.107.165779
- Vanhoutte PM. Endothelium-dependent hyperpolarizations: the history. Pharmacol Res 49:503-8 (2004) doi:10.1016/j.phrs.2003.11.015
- Davis MJ and Hill MA. Signaling mechanisms underlying the vascular myogenic response. Physiol Rev 79:387-423 (1999) doi:10.1152/physrev.1999.79.2.387
- Fleming I. Cytochrome p450 and vascular homeostasis. Circ Res 89:753-62 (2001) doi:10.1161/hh2101.099268
- Carvajal JA et al. Molecular mechanism of cGMP-mediated smooth muscle relaxation.
- Ko EA et al. Physiological roles of K+ channels in vascular smooth muscle cells. J Smooth Muscle Res 44:65-81 (2008) doi:10.1540/jsmr.44.65
- Woodard GE and Rosado JA. Natriuretic peptides in vascular physiology and pathology. Int Rev Cell Mol Biol 268:59-93 (2008) doi:10.1016/S1937-6448(08)00803-4
- Berry C et al. Angiotensin receptors: signaling, vascular pathophysiology, and interactions with ceramide. Am J Physiol Heart Circ Physiol 281:H2337-65 (2001) doi:10.1152/ajpheart.2001.281.6.H2337
- Hirano K et al. Regulation of myosin phosphorylation and myofilament Ca2+ sensitivity in vascular smooth muscle. J Smooth Muscle Res 40:219-36 (2004) doi:10.1540/jsmr.40.219
- Freeman EJ et al. ANG II-induced translocation of cytosolic PLA2 to the nucleus in vascular smooth muscle cells. Am J Physiol 274:C282-8 (1998) PMID:9458738
- Murphy TV et al. Cellular signalling in arteriolar myogenic constriction: involvement of tyrosine phosphorylation pathways. Clin Exp Pharmacol Physiol 29:612-9 (2002) doi:10.1046/j.1440-1681.2002.03698.x
- PubMed ids linked to this entry: 10221985, 10911373, 11165670, 11679404, 11709400, 11773611, 12060106, 12689814, 12693609, 15026027, 15269340, 15725705, 16339747, 16870827, 17158339, 17200683, 17458653, 18040024, 18552454, 18703404, 19120701, 9458738
